PHGDH (Homo sapiens): relations recorded in KEGG
Pathway Commons derived these pairs by rule from the database's reactions. Any PMIDs belong to those reactions, and may not test the pair.

PHGDH catalyses a step that follows the step catalysed by BPGM [PMID 254224, 10713460, 11751922, 15949708, 17052986, 21045285 and 2 more]; PGM2L1 [PMID 11751922, 17804405, 18927083, 19235232].
PHGDH catalyses a step that precedes the step catalysed by BPGM.